MNXR115277: ribonuclease III

Reaction: 2 an mRNA fragment + RNase III processing product mRNA = RNase III mRNA processing substrate + 2 H2O
Not balanced or not checked.
Compounds:
- an mRNA fragment (MNXM19465; metacycM:mRNA-Fragments)
- RNase III processing product mRNA (MNXM21625; metacycM:RNASE-III-PROCESSING-PRODUCT-MRNA)
- RNase III mRNA processing substrate (MNXM21624; metacycM:RNASE-III-MRNA-PROCESSING-SUBSTRATE)
- H2O (WATER; mnx:WATER), H2O, charge 0, SMILES [H]O[H]
EC numbers: 3.1.26.3 (ribonuclease III)

The same reaction in each source database:
- MetaCyc 3.1.26.3-RXN: RNase III mRNA processing substrate + 2 H2O => RNase III processing product mRNA + 2 an mRNA fragment
- ModelSEED rxn45417: 2 H2O + RNASE-III-MRNA-PROCESSING-SUBSTRATE = RNASE-III-PROCESSING-PRODUCT-MRNA + 2 mRNA-Fragments
